MNXR144819: UDP-glucosyltransferase (diglucosyl)

Reaction: UDP (MNXM1102128) + d12dg_BS (MNXM5117) = UDP-alpha-D-glucose (MNXM1364019) + m12dg_BS (MNXM8852)
Not balanced or not checked.

The same reaction in each source database:
- ModelSEED rxn12668 (UDP-glucosyltransferase (diglucosyl); UGT2): UDP-glucose + m12dg_BS = UDP + H+ + d12dg_BS
